Capn1: innate immunity interactions
Curated in InnateDB. Organism: Mus musculus.

- Eed physically associates with Capn1 (physical association). coimmunoprecipitation, stem cell, embryo, PMID 24457600